Organism: Homo sapiens

Complexes listed under this subunit:
1. [this subunit] x2 [PDB; PDB:7jzr, PDB:4jof, PDB:4k6y, PDB:4nmp, PDB:4nmo, PDB:7jzo, PDB:4joe, PDB:6ov7]

Subunit: GOPC